Organism: Bartonella tribocorum (strain DSM 28219 / CCUG 45778 / CIP 105476 / IBS 506)

Sub-pathway: D-glyceraldehyde 3-phosphate from glycerone phosphate
Step 1 of 1: Triosephosphate isomerase, gene tpiA (BT_0852), UniProt A9IS38, EC 5.3.1.1
  D-glyceraldehyde 3-phosphate = dihydroxyacetone phosphate [RHEA:18585]
  Location: Cytoplasm
  Function: Involved in the gluconeogenesis. Catalyzes stereospecifically the conversion of dihydroxyacetone phosphate (DHAP) to D-glyceraldehyde-3-phosphate (G3P).
  Evidence for the pathway: by sequence model

Sub-pathway: pyruvate from D-glyceraldehyde 3-phosphate
Step 2 of 5: Phosphoglycerate kinase, gene pgk (BT_2417), UniProt A9IYR6, EC 2.7.2.3
  (2R)-3-phosphoglycerate + ATP = (2R)-3-phospho-glyceroyl phosphate + ADP [RHEA:14801]
  Location: Cytoplasm
  Evidence for the pathway: by sequence model
Step 3 of 5: 2,3-bisphosphoglycerate-dependent phosphoglycerate mutase, gene gpmA (BT_1894), UniProt A9IXE7, EC 5.4.2.11
  (2R)-2-phosphoglycerate = (2R)-3-phosphoglycerate [RHEA:15901]
  Function: Catalyzes the interconversion of 2-phosphoglycerate and 3-phosphoglycerate.
  Evidence for the pathway: by sequence model
Step 4 of 5: Enolase, gene eno (BT_0856), UniProt A9IS50, EC 4.2.1.11
  (2R)-2-phosphoglycerate = phosphoenolpyruvate + H2O [RHEA:10164]
  Cofactors: Mg(2+)
  Location: Cytoplasm. Secreted. Cell surface
  Evidence for the pathway: by sequence model

Pathway: glycolysis (carbohydrate degradation) in Bartonella tribocorum (strain DSM 28219 / CCUG 45778 / CIP 105476 / IBS 506).
